Acetylcysteine (part 6 of 9)
Mus musculus, Comparative Toxicogenomics Database, MeSH D000111

- Acetylcysteine inhibits the reaction [Acetaminophen results in increased expression of TNF protein] (PMID 37458150)
- Acetylcysteine inhibits the reaction [[Air Pollutants results in increased abundance of Particulate Matter] which results in increased expression of TNF protein] (PMID 29753072)
- Acetylcysteine inhibits the reaction [azoxystrobin inhibits the reaction [Lipopolysaccharides results in increased secretion of TNF protein]] (PMID 33226166)
- Acetylcysteine inhibits the reaction [bisphenol A results in increased expression of TNF protein] (PMID 39260547)
- Acetylcysteine inhibits the reaction [Cadmium Chloride results in increased expression of TNF mRNA] (PMID 23948867)
- Acetylcysteine inhibits the reaction [Cadmium Chloride results in increased expression of TNF protein] (PMID 23948867)
- Acetylcysteine inhibits the reaction [Cadmium Chloride results in increased secretion of TNF protein] (PMID 38241915)
- Acetylcysteine inhibits the reaction [cobaltous chloride results in increased expression of TNF protein] (PMID 22472292)
- Acetylcysteine inhibits the reaction [Fungal Polysaccharides results in increased secretion of TNF protein] (PMID 24447977)
- Acetylcysteine inhibits the reaction [iprodione inhibits the reaction [Lipopolysaccharides results in increased secretion of TNF protein]] (PMID 33226166)
- Acetylcysteine inhibits the reaction [Lipopolysaccharides results in increased expression of TNF mRNA] (PMID 23268108)
- Acetylcysteine inhibits the reaction [Lipopolysaccharides results in increased expression of TNF protein] (PMID 15601679, 15795323)
- Acetylcysteine inhibits the reaction [manganese chloride promotes the reaction [Lipopolysaccharides results in increased expression of TNF protein]] (PMID 15601679)
- Acetylcysteine inhibits the reaction [Mercuric Chloride results in increased expression of TNF mRNA] (PMID 15050407)
- Acetylcysteine inhibits the reaction [Mimosine results in decreased activity of TNF protein] (PMID 15550384)
- Acetylcysteine inhibits the reaction [Nicotine results in increased expression of TNF mRNA] (PMID 21237301)
- Acetylcysteine inhibits the reaction [Nicotine results in increased secretion of TNF protein] (PMID 21237301)
- Acetylcysteine inhibits the reaction [Oxygen deficiency results in increased expression of TNF mRNA] (PMID 10878378)
- Acetylcysteine inhibits the reaction [Particulate Matter results in increased secretion of TNF protein] (PMID 28555929)
- Acetylcysteine inhibits the reaction [Platelet Activating Factor results in increased expression of TNF mRNA] (PMID 10921504)
- Acetylcysteine inhibits the reaction [[Potassium Dichromate results in increased abundance of chromium hexavalent ion] which results in increased expression of TNF protein] (PMID 36880428)
- Acetylcysteine inhibits the reaction [titanium dioxide results in increased expression of TNF mRNA] (PMID 25406100)
- [Acetylcysteine results in decreased abundance of Reactive Oxygen Species] inhibits the reaction [Lipopolysaccharides promotes the reaction [Polystyrenes results in increased expression of TNF mRNA]] (PMID 35833596)
- [Acetylcysteine results in decreased abundance of Reactive Oxygen Species] inhibits the reaction [Lipopolysaccharides promotes the reaction [Polystyrenes results in increased expression of TNF protein]] (PMID 35833596)
- [Acetylcysteine results in decreased abundance of Reactive Oxygen Species] inhibits the reaction [Polystyrenes promotes the reaction [Lipopolysaccharides results in increased expression of TNF mRNA]] (PMID 35833596)
- [Acetylcysteine results in decreased abundance of Reactive Oxygen Species] inhibits the reaction [Polystyrenes promotes the reaction [Lipopolysaccharides results in increased expression of TNF protein]] (PMID 35833596)
- baicalin promotes the reaction [Acetylcysteine inhibits the reaction [Cadmium Chloride results in increased secretion of TNF protein]] (PMID 38241915)
- Polymyxin B promotes the reaction [Acetylcysteine inhibits the reaction [Particulate Matter results in increased secretion of TNF protein]] (PMID 28555929)
- Acetylcysteine inhibits the reaction [Tobacco Smoke Pollution results in increased expression of TNFAIP3 mRNA] (PMID 16137721)
- Acetylcysteine inhibits the reaction [[Iron-Dextran Complex results in increased abundance of Iron] which results in increased expression of TNFSF11] (PMID 38971422)
- Acetylcysteine inhibits the reaction [chromium hexavalent ion results in decreased expression of TOMM20 protein] (PMID 36739042)
- Acetylcysteine inhibits the reaction [2,2'-azobis(2-amidinopropane) results in increased phosphorylation of TRP53 protein] (PMID 30555576)
- Acetylcysteine inhibits the reaction [2,4-dibromophenol metabolite results in increased expression of TRP53 protein] (PMID 33961949)
- Acetylcysteine inhibits the reaction [2,4-dibromophenol metabolite results in increased expression of TRP53 protein modified form] (PMID 33961949)
- Acetylcysteine inhibits the reaction [Arsenic Trioxide results in decreased expression of and results in increased phosphorylation of TRP53 protein] (PMID 21565247)
- Acetylcysteine inhibits the reaction [dihydrolipoic acid results in increased expression of TRP53 mRNA] (PMID 21462292)
- Acetylcysteine inhibits the reaction [[Excitatory Amino Acid Agents results in increased abundance of Reactive Oxygen Species] which results in increased activity of TRP53 protein] (PMID 20955365)
- Acetylcysteine inhibits the reaction [[Excitatory Amino Acid Agents results in increased abundance of Reactive Oxygen Species] which results in increased expression of TRP53 mRNA] (PMID 20955365)
- Acetylcysteine inhibits the reaction [[Excitatory Amino Acid Agents results in increased abundance of Reactive Oxygen Species] which results in increased expression of TRP53 protein] (PMID 20955365)
- Acetylcysteine inhibits the reaction [Methylmercury Compounds results in increased expression of TRP53 mRNA] (PMID 21549813)
- Acetylcysteine inhibits the reaction [quinone analog results in increased expression of TRP53 protein] (PMID 33961949)
- Acetylcysteine inhibits the reaction [quinone analog results in increased expression of TRP53 protein modified form] (PMID 33961949)
- Acetylcysteine inhibits the reaction [sodium arsenite results in increased expression of TRP53 protein] (PMID 18996350)
- Acetylcysteine inhibits the reaction [Zinc results in increased expression of TRP53 protein] (PMID 11864783)
- Acetylcysteine inhibits the reaction [TSHB protein results in increased abundance of Hydrogen Peroxide] (PMID 11108245)
- Acetylcysteine inhibits the reaction [Arsenic Trioxide results in decreased expression of TXN protein] (PMID 24157283)
- Acetylcysteine inhibits the reaction [bisphenol A results in increased expression of TXN2 mRNA] (PMID 36315628)
- [Acetylcysteine co-treated with 6-formylindolo(3,2-b)carbazole] results in increased activity of TYR protein (PMID 34856342)
- [Acetylcysteine co-treated with Benzo(a)pyrene] results in increased activity of TYR protein (PMID 34856342)
- Acetylcysteine inhibits the reaction [Paraquat results in increased methylation of UBA7 mRNA] (PMID 34425375)
- Acetylcysteine inhibits the reaction [Doxorubicin results in decreased expression of UCP2 mRNA] (PMID 29061315)
- Acetylcysteine inhibits the reaction [Doxorubicin results in decreased expression of UCP2 protein] (PMID 29061315)
- Acetylcysteine inhibits the reaction [Drugs, Chinese Herbal inhibits the reaction [lipopolysaccharide, E coli O55-B5 results in increased expression of VCAM1 protein]] (PMID 19642688)
- Acetylcysteine inhibits the reaction [cobaltous chloride results in increased secretion of VEGFA protein] (PMID 20850416)
- Acetylcysteine inhibits the reaction [Hydrogen Peroxide results in increased expression of VIM protein] (PMID 32659284)
- Acetylcysteine inhibits the reaction [[nickel chloride results in increased abundance of Nickel] which results in increased expression of VIM protein] (PMID 38488660)
- Acetylcysteine inhibits the reaction [Cadmium results in increased expression of VMA21 mRNA] (PMID 38896780)
- Acetylcysteine inhibits the reaction [chloroacetic acid results in increased expression of XBP1 protein alternative form] (PMID 25451595)
- Acetylcysteine inhibits the reaction [methylmercuric chloride results in increased expression of XBP1 protein alternative form] (PMID 31330229)
- Acetylcysteine inhibits the reaction [mono-(2-ethylhexyl)phthalate results in increased expression of XBP1 protein alternative form] (PMID 37692514)
- Acetylcysteine inhibits the reaction [sodium arsenite results in increased expression of XBP1 protein alternative form] (PMID 21911445)
- Acetylcysteine inhibits the reaction [XRCC1 gene mutant form results in decreased abundance of Adenosine Triphosphate] (PMID 30998386)
- Acetylcysteine inhibits the reaction [XRCC1 gene mutant form results in increased abundance of Malondialdehyde] (PMID 30998386)
- Acetylcysteine promotes the reaction [XRCC1 protein results in decreased abundance of Malondialdehyde] (PMID 30998386)
- Acetylcysteine promotes the reaction [XRCC1 protein results in decreased oxidation of Glutathione] (PMID 30998386)
- Acetylcysteine promotes the reaction [XRCC1 protein results in increased abundance of Adenosine Triphosphate] (PMID 30998386)

Effects on cell and tissue processes:
- Acetylcysteine inhibits the reaction [[manganese chloride results in increased abundance of Manganese] which results in increased activation of cysteine-type endopeptidase activity], in Septal Nuclei, Neurons, Cell Line, Tumor (PMID 30738988)
- ACHE protein affects the reaction [Acetylcysteine inhibits the reaction [[manganese chloride results in increased abundance of Manganese] which results in increased activation of cysteine-type endopeptidase activity]], in Septal Nuclei, Neurons, Cell Line, Tumor (PMID 30738988)
- Acetylcysteine inhibits the reaction [Indican results in decreased activation of protein kinase B activity], in Myoblasts, Cell Line (PMID 29380555)
- Acetylcysteine inhibits the reaction [methylmercuric chloride results in decreased activation of protein kinase B activity], in Neural Stem Cells, Cell Line, Tumor (PMID 31330229)
- Acetylcysteine inhibits the reaction [Particulate Matter results in increased activation of protein kinase B activity], in Lung (PMID 29329563)
- Acetylcysteine inhibits the reaction [Toluene affects adult locomotory behavior] (PMID 29935984)
- Acetylcysteine inhibits the reaction [Particulate Matter results in decreased alveolar lamellar body], in Lung, Epithelial Cells (PMID 31449845)
- Acetylcysteine inhibits the reaction [mono-(2-ethylhexyl)phthalate results in decreased antral ovarian follicle growth], in Ovarian Follicle, Cells, Cultured (PMID 23077170)
- Acetylcysteine inhibits the reaction [Doxorubicin results in increased apoptotic nuclear changes], in Muscle, Smooth, Vascular (PMID 31158416)
- Acetylcysteine inhibits the reaction [Doxorubicin results in increased apoptotic nuclear changes], in Endothelium, Vascular (PMID 31158416)
- Acetylcysteine inhibits the reaction [Acetaminophen results in increased apoptotic process], in Liver (PMID 38551724)
- Acetylcysteine inhibits the reaction [AGT protein modified form results in increased apoptotic process], in Cell Line, Transformed, Mesangial Cells (PMID 12606818)
- Acetylcysteine inhibits the reaction [anthracenylmethyl homospermidine results in increased apoptotic process], in Skin, Cell Line, Tumor (PMID 19595733)
- Acetylcysteine inhibits the reaction [Arsenic Trioxide results in increased apoptotic process], in Neurons, Cell Line, Tumor (PMID 24157283)
- Acetylcysteine inhibits the reaction [Aspirin results in increased apoptotic process], in Brain, Neurons, Cell Line, Tumor (PMID 16880202)
- Acetylcysteine inhibits the reaction [Benzo(a)pyrene results in increased apoptotic process], in Osteocytes, Cell Line (PMID 35777681)
- Acetylcysteine inhibits the reaction [bisphenol A results in increased apoptotic process], in Liver, Epithelial Cells, Cell Line (PMID 20807545)
- Acetylcysteine inhibits the reaction [bisphenol A results in increased apoptotic process], in Hippocampus, Cell Line (PMID 18521933)
- Acetylcysteine inhibits the reaction [bisphenol A results in increased apoptotic process], in Islets of Langerhans, Cells, Cultured (PMID 26512966)
- Acetylcysteine inhibits the reaction [Bortezomib promotes the reaction [NSC 680410 results in increased apoptotic process]], in Bone Marrow, Cell Line (PMID 16481037)
- Acetylcysteine inhibits the reaction [Brefeldin A results in increased apoptotic process], in Hippocampus, Neurons, Cell Line (PMID 20493918)
- Acetylcysteine inhibits the reaction [[Cadmium Chloride results in increased abundance of Cadmium] which results in increased apoptotic process], in Leydig Cells, Cell Line (PMID 30796935)
- Acetylcysteine inhibits the reaction [Cadmium Chloride results in increased apoptotic process], in Hippocampus, Neurons (PMID 24299490)
- Acetylcysteine inhibits the reaction [Cadmium Chloride results in increased apoptotic process], in Cerebral Cortex, Neurons (PMID 24299490)
- Acetylcysteine inhibits the reaction [Cadmium Chloride results in increased apoptotic process], in Pancreas, Islets of Langerhans (PMID 23405080)
- Acetylcysteine inhibits the reaction [Cadmium results in increased apoptotic process], in Leydig Cells, Cell Line, Transformed (PMID 32058163)
- Acetylcysteine inhibits the reaction [Cisplatin results in increased apoptotic process], in Ovarian Follicle (PMID 33031932)
- Acetylcysteine inhibits the reaction [[cupric acetate co-treated with Oxyquinoline] results in increased apoptotic process], in Hybridomas (PMID 10487485)
- Acetylcysteine inhibits the reaction [[cupric chloride results in increased abundance of Copper] promotes the reaction [[lead acetate results in increased abundance of Lead] which results in increased apoptotic process]], in Neurons, Cell Line, Transformed (PMID 40010429)
- Acetylcysteine inhibits the reaction [decamethrin results in increased apoptotic process], in Thymocytes, Cells, Cultured (PMID 24217896)
- Acetylcysteine inhibits the reaction [[DMPK mutant form co-treated with methylmercuric chloride] results in increased apoptotic process], in Myoblasts, Cell Line (PMID 9694217)
- Acetylcysteine inhibits the reaction [Dopamine results in increased apoptotic process], in Cell Line, Melanocytes (PMID 17481858)
- Acetylcysteine inhibits the reaction [Doxorubicin results in increased apoptotic process], in Myocytes, Cardiac, Cells, Cultured (PMID 29061315)
- Acetylcysteine inhibits the reaction [[Galactosamine co-treated with lipopolysaccharide, E coli O55-B5] results in increased apoptotic process], in Liver (PMID 28887131)
- Acetylcysteine inhibits the reaction [Hemin results in increased apoptotic process], in Cell Line, Cerebral Cortex, Microvessels (PMID 20737478)
- Acetylcysteine inhibits the reaction [Hydrogen Peroxide results in increased apoptotic process], in Tumor Cells, Cultured (PMID 15135655)
- Acetylcysteine inhibits the reaction [[Iron-Dextran Complex results in increased abundance of Iron] which results in increased apoptotic process], in Osteocytes, Cell Line (PMID 38971422)
- Acetylcysteine inhibits the reaction [[Iron-Dextran Complex results in increased abundance of Iron] which results in increased apoptotic process], in Osteocytes (PMID 38971422)
- Acetylcysteine inhibits the reaction [Masoprocol results in increased apoptotic process], in Liver, Lymphoid Tissue, Cell Line (PMID 10653524)
- Acetylcysteine inhibits the reaction [Mechlorethamine results in increased apoptotic process], in Spleen, Cell Line (PMID 8645333)
- Acetylcysteine inhibits the reaction [mono-(2-ethylhexyl)phthalate results in increased apoptotic process], in Leydig Cells, Cell Line (PMID 39307383)
- Acetylcysteine inhibits the reaction [mono-(2-ethylhexyl)phthalate results in increased apoptotic process], in Sertoli Cells, Cell Line (PMID 39307383)
- Acetylcysteine inhibits the reaction [Morphine results in increased apoptotic process], in Peritoneum, Macrophages (PMID 15039469)
- Acetylcysteine inhibits the reaction [Morphine results in increased apoptotic process], in Mesangial Cells (PMID 14871405)
- Acetylcysteine inhibits the reaction [nonylphenol results in increased apoptotic process], in Sertoli Cells, Cell Line (PMID 23677851)
- Acetylcysteine inhibits the reaction [POMC protein promotes the reaction [cobaltous chloride results in increased apoptotic process]], in Skin, Cell Line, Tumor (PMID 24412703)
- Acetylcysteine inhibits the reaction [Simvastatin results in increased apoptotic process], in Colon, Cell Line, Tumor (PMID 20883752)
- Acetylcysteine inhibits the reaction [Sulfasalazine results in increased apoptotic process], in Macrophages, Cell Line (PMID 12377949)
- Acetylcysteine inhibits the reaction [TEMPO results in increased apoptotic process], in Blood Cells, Cell Line, Tumor (PMID 25882087)
- Acetylcysteine inhibits the reaction [Thapsigargin results in increased apoptotic process], in Hippocampus, Neurons, Cell Line (PMID 20493918)
- Acetylcysteine inhibits the reaction [Zinc Oxide analog results in increased apoptotic process], in Peritoneal Cavity, Macrophages, Cells, Cultured (PMID 24614525)
- Acetylcysteine inhibits the reaction [Zinc results in increased apoptotic process], in Breast, Cell Line, Tumor (PMID 11864783)
- Acetylcysteine results in decreased apoptotic process, in Intestines, Lymphocytes (PMID 15184067)
- Acetylcysteine results in increased apoptotic process, in Embryonic Structures, Fibroblasts (PMID 15375156)
- Acetylcysteine inhibits the reaction [[Air Pollutants, Occupational results in increased abundance of Particulate Matter] which results in increased autophagy], in Lung, Epithelial Cells, Cell Line (PMID 27208422)
- Acetylcysteine inhibits the reaction [[[Air Pollutants, Occupational results in increased abundance of Particulate Matter] which results in increased autophagy] which results in increased expression of BECN1 protein], in Lung, Epithelial Cells, Cell Line (PMID 27208422)
- Acetylcysteine inhibits the reaction [[[Air Pollutants, Occupational results in increased abundance of Particulate Matter] which results in increased autophagy] which results in increased protein lipidation], in Lung, Epithelial Cells, Cell Line (PMID 27208422)
- Acetylcysteine inhibits the reaction [[CASP2 protein affects the susceptibility to Rotenone] which results in increased autophagy], in Brain, Neurons, Cells, Cultured (PMID 21216964)
- Acetylcysteine inhibits the reaction [Cisplatin results in increased autophagy], in Liver (PMID 30550853)
- Acetylcysteine inhibits the reaction [Particulate Matter results in increased autophagy], in Lung, Epithelial Cells, Cell Line (PMID 27208422)
- Acetylcysteine inhibits the reaction [[Particulate Matter results in increased autophagy] which results in increased expression of BECN1 protein], in Lung, Epithelial Cells, Cell Line (PMID 27208422)
- Acetylcysteine inhibits the reaction [[Aluminum Chloride results in increased abundance of Aluminum] which results in increased autophagy of mitochondrion], in Femur, Mitochondria (PMID 34547296)
- Acetylcysteine inhibits the reaction [Cadmium Chloride results in increased autophagy of mitochondrion], in Brain, Neurons (PMID 24299490)
- Acetylcysteine inhibits the reaction [[Iron-Dextran Complex results in increased abundance of Iron] which results in increased bone resorption], in Spine, Cancellous Bone (PMID 38971422)
- Acetylcysteine inhibits the reaction [[Iron-Dextran Complex results in increased abundance of Iron] which results in increased bone resorption], in Femur, Cortical Bone (PMID 38971422)
- Acetylcysteine inhibits the reaction [[[Iron-Dextran Complex results in increased abundance of Iron] which results in increased bone resorption] which results in increased cleavage of COL1A1 protein], in Femur, Cancellous Bone (PMID 38971422)
- Acetylcysteine inhibits the reaction [6-formylindolo(3,2-b)carbazole promotes the reaction [Thapsigargin results in increased calcium ion transport into cytosol]], in Bone Marrow, Cells, Cultured (PMID 27709270)
- Acetylcysteine inhibits the reaction [Thapsigargin results in increased calcium ion transport into cytosol], in Bone Marrow, Cells, Cultured (PMID 27709270)
- Acetylcysteine inhibits the reaction [arachidonyl-2-chloroethylamide results in increased cell chemotaxis], in Neutrophils (PMID 32033504)
- Acetylcysteine affects cell cycle, in Liver (PMID 21786683)
- Acetylcysteine inhibits the reaction [4-hydroxy-2-nonenal results in increased cell death], in Aorta, Myocytes, Smooth Muscle (PMID 16328008)
- Acetylcysteine inhibits the reaction [Acetaminophen results in increased cell death], in Liver, Cell Line, Transformed (PMID 34390818)
- Acetylcysteine inhibits the reaction [Chlorpyrifos results in increased cell death], in Brain, Cell Line, Transformed (PMID 27163631)
- Acetylcysteine inhibits the reaction [CHRNA7 mutant form promotes the reaction [Chlorpyrifos results in increased cell death]], in Brain, Cell Line, Transformed (PMID 27163631)
- Acetylcysteine inhibits the reaction [FKBP4 protein affects the reaction [Hydrogen Peroxide results in increased cell death]], in Embryo, Mammalian, Fibroblasts (PMID 20713718)
- Acetylcysteine inhibits the reaction [Gentamicins results in increased cell death], in Organ of Corti, Cell Line (PMID 12566691)
- Acetylcysteine inhibits the reaction [NGFR protein promotes the reaction [Chlorpyrifos results in increased cell death]], in Brain, Cell Line, Transformed (PMID 27163631)
- Acetylcysteine inhibits the reaction [Paraquat results in increased cell death], in Embryo, Mammalian, Fibroblasts (PMID 25628599)
- Acetylcysteine inhibits the reaction [Rotenone results in increased cell death], in Brain, Neurons, Cells, Cultured (PMID 21216964)
- Acetylcysteine results in decreased cell death, in Cell Line, Transformed (PMID 20386572)
- ACHE protein affects the reaction [Acetylcysteine inhibits the reaction [Chlorpyrifos results in increased cell death]], in Brain, Cell Line, Transformed (PMID 27163631)
- [ACHE protein affects the susceptibility to Acetylcysteine] affects the reaction [CHRM1 protein affects the reaction [Cadmium Chloride results in increased cell death]], in Cholinergic Neurons, Cell Line, Tumor (PMID 29253600)
- [ACHE protein affects the susceptibility to Acetylcysteine] affects the reaction [CHRM3 protein affects the reaction [Cadmium Chloride results in increased cell death]], in Cholinergic Neurons, Cell Line, Tumor (PMID 29253600)
- Acetylcysteine affects the reaction [nonylphenol results in decreased cell growth], in Sertoli Cells, Cell Line (PMID 23677851)
- Acetylcysteine inhibits the reaction [alpha-naphthoflavone results in increased cell growth], in Hippocampus, Neurons, Cell Line (PMID 30508555)
- Acetylcysteine inhibits the reaction [Doxorubicin results in decreased cell growth], in Myocytes, Cardiac, Cells, Cultured (PMID 29061315)
- Acetylcysteine inhibits the reaction [T-2 Toxin results in decreased cell growth], in Brain, Cell Line, Tumor (PMID 29432840)
- Acetylcysteine inhibits the reaction [Benzo(a)pyrene results in increased cell migration], in Mammary Glands, Animal, Cell Line, Tumor (PMID 25724548)
- [Dexamethasone co-treated with Acetylcysteine] inhibits the reaction [Chlorine results in increased cell migration], in Lung, Neutrophils (PMID 25497111)
- Acetylcysteine affects the reaction [[Valproic Acid co-treated with Cisplatin co-treated with Pemetrexed] results in decreased cell population proliferation] (PMID 19351772)
- Acetylcysteine inhibits the reaction [Arsenic Trioxide results in decreased cell population proliferation], in Neurons, Cell Line, Tumor (PMID 24157283)
- Acetylcysteine inhibits the reaction [azoxystrobin inhibits the reaction [Lipopolysaccharides results in increased cell population proliferation]], in Spleen, Cells (PMID 33226166)
- Acetylcysteine inhibits the reaction [bisphenol A results in decreased cell population proliferation], in Sertoli Cells, Cell Line (PMID 24909818)
- Acetylcysteine inhibits the reaction [Cadmium results in decreased cell population proliferation], in RAW 264.7 Cells (PMID 29111403)
- Acetylcysteine inhibits the reaction [Cisplatin results in decreased cell population proliferation], in Ovarian Follicle (PMID 33031932)
- Acetylcysteine inhibits the reaction [Fluorouracil results in decreased cell population proliferation], in Femur, Bone Marrow Cells (PMID 20722640)
- Acetylcysteine inhibits the reaction [Fluorouracil results in decreased cell population proliferation], in Myeloid Cells, Cells, Cultured (PMID 20722640)
- Acetylcysteine inhibits the reaction [Hydrogen Peroxide results in decreased cell population proliferation], in Osteoblasts, Cell Line (PMID 25130202)
- Acetylcysteine inhibits the reaction [Indican affects cell population proliferation], in Myoblasts, Cell Line (PMID 30849338)
- Acetylcysteine inhibits the reaction [iprodione inhibits the reaction [Lipopolysaccharides results in increased cell population proliferation]], in Spleen, Cells (PMID 33226166)
- Acetylcysteine inhibits the reaction [[Iron-Dextran Complex results in increased abundance of Iron] which results in increased cell population proliferation], in Osteocytes (PMID 38971422)
- Acetylcysteine inhibits the reaction [psilostachyin C results in decreased cell population proliferation], in Blood Cells, Cell Line, Tumor (PMID 26086122)
- Acetylcysteine inhibits the reaction [tetrabromobisphenol A results in decreased cell population proliferation], in Organ of Corti, Cell Line (PMID 27592553)
- Acetylcysteine inhibits the reaction [tri-o-cresyl phosphate results in decreased cell population proliferation], in Liver, Cell Line, Tumor (PMID 26757727)
- Acetylcysteine results in decreased cell population proliferation, in Hepatic Stellate Cells, Cell Line, Transformed (PMID 40024562)
- Acetylcysteine inhibits the reaction [bisphenol A results in decreased cell redox homeostasis], in Liver, Hepatocytes (PMID 39260547)
- Acetylcysteine inhibits the reaction [mancozeb results in decreased cell redox homeostasis], in Testis (PMID 30037311)
- Acetylcysteine inhibits the reaction [[mancozeb results in decreased cell redox homeostasis] which results in decreased abundance of Antioxidants], in Testis (PMID 30037311)
- Acetylcysteine inhibits the reaction [Silver Compounds results in decreased cell redox homeostasis], in Blastocyst (PMID 29964317)
- Acetylcysteine inhibits the reaction [[Silver Compounds results in decreased cell redox homeostasis] which results in increased abundance of Reactive Oxygen Species], in Blastocyst (PMID 29964317)
- Acetylcysteine inhibits the reaction [[3-Pyridinecarboxylic acid, 1,4-dihydro-2,6-dimethyl-5-nitro-4-(2-(trifluoromethyl)phenyl)-, Methyl ester affects cellular calcium ion homeostasis] which results in increased abundance of Calcium], in Hippocampus, Mitochondria (PMID 37308051)
- Acetylcysteine inhibits the reaction [[Sodium Azide affects cellular calcium ion homeostasis] which results in increased abundance of Calcium], in Cerebral Cortex, Pyramidal Cells, Cells, Cultured, Intracellular Space (PMID 28876976)
- [Acetylcysteine co-treated with raubasine] results in decreased cellular metabolic process, in Liver, Cell Line, Tumor (PMID 38064316)
- Acetylcysteine inhibits the reaction [anandamide results in decreased cellular metabolic process], in Keratinocytes, Cell Line, Tumor (PMID 26513129)
- Acetylcysteine inhibits the reaction [Benzo(a)pyrene results in decreased cellular metabolic process], in Osteocytes, Cell Line (PMID 35777681)
- Acetylcysteine inhibits the reaction [[Cadmium Chloride results in increased abundance of Cadmium] which results in decreased cellular metabolic process], in Leydig Cells, Cell Line (PMID 30796935)
